Zc3h3 (MGI:MGI:2663721)
Organism: Mus musculus
Type: Gene Ontology causal activity model

Annotated activities:
- Zc3h3 has R-SMAD binding [direct assay: PMID 16115198]
- Zc3h3 has SMAD binding; input Smad4 [physical interaction: PMID 16115198]
- Zc3h3 acts causally upstream of or within positive regulation of activin receptor signaling pathway [genetic interaction: PMID 16115198]
- Zc3h3 acts causally upstream of or within mRNA 3'-end processing [direct assay: PMID 16115198]
Other statements:
- Zc3h3 (located in nucleus) [sequence orthology: GO_REF:0000008]
- Zc3h3 (part of mRNA cleavage and polyadenylation specificity factor complex) [direct assay: PMID 16115198]